a lipid X (cpd39485) in ModelSEED biochemistry

formula C12H18NO12PR2, charge -2; SMILES *[C@@H](O)CC(=O)N[C@H]1[C@@H](OP(=O)([O-])[O-])O[C@H](CO)[C@@H](O)[C@@H]1OC(=O)C[C@@H](*)O

Synonyms: 2-N-[(3R)-3-hydroxyacyl]-3-O-[(3R)-3-hydroxyacyl]-alpha-D-glucosaminyl 1-phosphate; 2-deoxy-3-O-[(3R)-3-hydroxyacyl]-2-{[(3R)-3-hydroxyacyl]amino}-1-O-phosphonato-alpha-D-glucopyranose

ChEBI 176338

Formed in:
- H2O + a UDP-2-N,3-O-bis[(3R)-3-hydroxyacyl]-alpha-D-glucosamine <=> 2 H+ + UMP + a lipid X (rxn56405)
Consumed in:
- a UDP-2-N,3-O-bis[(3R)-3-hydroxyacyl]-alpha-D-glucosamine + a lipid X <=> UDP + H+ + a lipid A disaccharide (rxn56406)